Reaction: 2 H(+) (MNXM1) + L-canaline (MNXM6307) + NADPH (MNXM738702) = L-homoserine (MNXM353) + NADP(+) (MNXM5) + NH4(+) (MNXM729302)
Mass and charge balanced.
Compounds:
- H(+) (MNXM1; mnx:PROTON), H, charge 1, SMILES [H+]
- L-canaline (MNXM6307; chebi:145769), C4H10N2O3, charge 0, SMILES NOCC[C@H]([NH3+])C(=O)[O-]
- NADPH (MNXM738702; chebi:57783), C21H26N7O17P3, charge -4, SMILES NC(=O)C1=CN([C@@H]2O[C@H](COP(=O)([O-])OP(=O)([O-])OC[C@H]3O[C@@H](N4C=NC5=C4N=CN=C5N)[C@H](OP(=O)([O-])[O-])[C@@H]3O)[C@@H](O)[C@H]2O)C=CC1
- L-homoserine (MNXM353; chebi:57476), C4H9NO3, charge 0, SMILES [NH3+][C@@H](CCO)C(=O)[O-]
- NADP(+) (MNXM5; chebi:58349), C21H25N7O17P3, charge -3, SMILES NC(=O)C1=CC=C[N+]([C@@H]2O[C@H](COP(=O)([O-])OP(=O)([O-])OC[C@H]3O[C@@H](N4C=NC5=C4N=CN=C5N)[C@H](OP(=O)([O-])[O-])[C@@H]3O)[C@@H](O)[C@H]2O)=C1
- NH4(+) (MNXM729302; chebi:28938), H4N, charge 1, SMILES [H][N+]([H])([H])[H]

The same reaction in each source database:
- MetaCyc: 2 H+ + L-canaline + NADPH => L-homoserine + ammonium + NADP+
- ModelSEED: NADPH + 2 H+ + Canaline = NADP + NH3 + L-Homoserine
- ModelSEED: NADPH + 2 H+ + Canaline = NADP + L-Homoserine + NH4+

Names: RXN-35.c
EC numbers: 1.6.6; 1.6.6.-
Source identifiers: MetaCyc RXN-35, ModelSEED rxn23855, ModelSEED rxn41560
MetaNetX MNXR121673
